Reaction: PMF (MNXM01) [side 1] + phosphocholine (MNXM229) [side 1] = PMF (MNXM01) [side 2] + phosphocholine (MNXM229) [side 2]
Mass and charge balanced. Transport between compartments.

The same reaction in each source database:
- ModelSEED: H+ [outside] + Phosphocholine [outside] = H+ [inside] + Phosphocholine [inside]

Names: Phosphoryl Choline transport in via proton symport

Source identifiers: ModelSEED rxn05718
MetaNetX MNXR135004
